stmp1 (ZFIN:ZDB-GENE-041210-156)
Organism: Danio rerio
Type: Gene Ontology causal activity model

Other statements:
- stmp1 (located in respiratory chain complex) [PMID 23073385]